A compound

## Properties
Formula: C20H34O
Exact mass: 290.2610
Mol weight: 290.48

## Reactions
(+)-Kolavenyl diphosphate + H2O <=> this compound + Diphosphate (R11787, EC 3.1.7.12)
S-Adenosyl-L-methionine + this compound <=> S-Adenosyl-L-homocysteine + (+)-O-Methylkolavelool (R11954, EC 2.1.1.347)

Name of this compound: (+)-Kolavelool
KEGG compound C21653

## Cross-references
PubChem: 350078230
